TMEM97: innate immunity interactions
Curated in InnateDB. Organism: Homo sapiens.

- TMEM97 interacts with EGR1 (physical association; TMEM97 dna). chromatin immunoprecipitation assay, monocyte, peripheral blood, PMID 19374776